MNXR145438: RE1944

Reaction: lipoyl-AMP (MNXM1104314) + diphosphate (MNXM11) = (R)-lipoate (MNXM1371179) + 2 H(+) (MNXM1) + ATP (MNXM3)
Mass and charge balanced.
EC numbers: 2.7.7.63 (Transferred entry: 6.3.1.20); 6.3.1.20 (lipoate--protein ligase)

The same reaction in each source database:
- BiGG RE1944C (RE1944): Diphosphate + Lipoyl-AMP(1-) = ATP C10H12N5O13P3 + H+ + Lipoate
- VMH RE1944C: ATP + lipoate => Diphosphate + lipoyl-AMP(1-)
